EC 2.7.7.23: UDP-N-acetylglucosamine diphosphorylase (BRENDA) (part 6 of 8)
Reaction: UTP + N-acetyl-alpha-D-glucosamine 1-phosphate = diphosphate + UDP-N-acetyl-alpha-D-glucosamine

Variants (continued):
- G9A (enhanced UDP-N-acetylglucosamine diphosphorylase activity under optimal conditions); Sulfurisphaera tokodaii [Zhang 2007a]
- G9A (site-directed mutagenesis, the mutant exhibits increased GlcNAc-1-P UTase activity compared to wild-type); Sulfurisphaera tokodaii [Honda 2017b]
- G9A/K147A (activity is 71.8fold lower than that of the wild-type enzyme); Sulfurisphaera tokodaii [Honda 2017b]
- G9A/K147A (site-directed mutagenesis, the mutant shows highly reduced activity compared to wild-type enzyme); Sulfurisphaera tokodaii [Honda 2017b]
- G9A/K147A (specific GlcNAc-1-P UTase activity of the mutant enzyme is 71.8fold lower compared to specific activity of the wild-type enzyme); Sulfurisphaera tokodaii [Honda 2017a]
- G9A/T80A (activity is 35fold lower than that of the wild-type enzyme); Sulfurisphaera tokodaii [Honda 2017b]
- G9A/T80A (site-directed mutagenesis, the mutant shows highly reduced activity compared to wild-type enzyme); Sulfurisphaera tokodaii [Honda 2017b]
- G9A/T80A (specific GlcNAc-1-P UTase activity of the mutant enzyme is 35fold lower compared to specific activity of the wild-type enzyme); Sulfurisphaera tokodaii [Honda 2017a]
- G9A/Y97A (inactive mutant enzyme); Sulfurisphaera tokodaii [Honda 2017b]
- G9A/Y97A (no activity); Sulfurisphaera tokodaii [Honda 2017a]
- G9A/Y97A (site-directed mutagenesis, inactive mutant); Sulfurisphaera tokodaii [Honda 2017b]
- G9A/Y97F (activity is 14.5fold lower than that of the wild-type enzyme); Sulfurisphaera tokodaii [Honda 2017b]
- G9A/Y97F (site-directed mutagenesis, the mutant shows reduced activity compared to wild-type enzyme); Sulfurisphaera tokodaii [Honda 2017b]
- G9A/Y97F (specific GlcNAc-1-P UTase activity of the mutant enzyme is 14.5fold lower compared to specific activity of the wild-type enzyme); Sulfurisphaera tokodaii [Honda 2017a]
- H308A (site-directed mutagenesis); Sulfurisphaera tokodaii [Zhang 2015]
- H374A (site-directed mutagenesis, the acetyltransferase active site mutant shows 1.7% of acetyltransferase activity and 96.7% of uridinyltransferase activity compared to the wild-type); Mycobacterium tuberculosis [Jagtap 2012]
- K123A (traces of activity); Saccharomyces cerevisiae [Mio 1998]
- K147A (GlcNAc-1-P UTase activity is 25% of the activity of wild-type ST0452 protein); Sulfurisphaera tokodaii [Zhang 2007b]
- K147A (enhanced UDP-N-acetylglucosamine diphosphorylase activity under optimal conditions); Sulfurisphaera tokodaii [Zhang 2007a]
- K147A (site-directed mutagenesis, the mutant exhibits increased GlcNAc-1-P UTase activity compared to wild-type); Sulfurisphaera tokodaii [Honda 2017b]
- K23A (no GlcNAc-1-P UTase activity); Sulfurisphaera tokodaii [Zhang 2007b]
- K337A (site-directed mutagenesis); Sulfurisphaera tokodaii [Zhang 2015]
- K340A (site-directed mutagenesis); Sulfurisphaera tokodaii [Zhang 2015]
- K421A (the activity of the mutant is very low (less than 5%) in comparison to the wild type enzyme); Candida albicans [Bais 2020]
- K464A (site-directed mutagenesis, the mutant still shows acetyltransferase activity, the mutant shows 105.6% acetyltransferase activity and 97.9% of uridinyltransferase activity compared to the wild-type); Mycobacterium tuberculosis [Jagtap 2012]
- L117A (very low activity); Saccharomyces cerevisiae [Mio 1998]
- N169A (site-directed mutagenesis in the GlcNAc-binding region, the mutant shows about 50% reduced activity compared to the wild-type enzyme); Escherichia coli [Wang 2015b]
- N169D (site-directed mutagenesis in the GlcNAc-binding region, the mutant shows unaltered activity compared to the wild-type enzyme); Escherichia coli [Wang 2015b]
- N169Q (site-directed mutagenesis in the GlcNAc-binding region, the mutant shows unaltered activity compared to the wild-type enzyme); Escherichia coli [Wang 2015b]
- N169R (site-directed mutagenesis in the GlcNAc-binding region, the mutant shows 1.4fold increased activity compared to the wild-type enzyme. The N169R mutant caused a slightly secondary structure changes, thus facilitating GlcNAc-1-phosphate to enter the active pocket through the additional interaction with N-acetyl arm of GlcNAc moiety); Escherichia coli [Wang 2015b]
- N239A (the activity of the mutant is very low (less than 10%) in comparison to the wild type enzyme); Mycobacterium tuberculosis [Bais 2020]
- N331A (site-directed mutagenesis); Sulfurisphaera tokodaii [Zhang 2015]
- N397A (site-directed mutagenesis, the acetyltransferase active site mutant shows 5.2% of acetyltransferase activity and 113.6% of uridinyltransferase activity compared to the wild-type); Mycobacterium tuberculosis [Jagtap 2012]
- P122 A (35% of activity); Saccharomyces cerevisiae [Mio 1998]
- P220A (only slight changes in activity with N-acetyl-D-glucosamine 1-phosphate and N-acetyl-D-galactosamine 1-phosphate); Homo sapiens [Wang-Gillam 2000]
- Q76A (site-directed mutagenesis in the uridine-binding region, the mutant has a catalytic activity to convert CTP and GlcNAc-1P into unnatural sugar nucleotide CDP-GlcNAc which is distinct from the wild-type, altered nucleotide specificity compared to wild-type, overview); Escherichia coli [Wang 2015b]
- Q76E (site-directed mutagenesis in the uridine-binding region, the mutant has a catalytic activity to convert CTP and GlcNAc-1P into unnatural sugar nucleotide CDP-GlcNAc which is distinct from the wild-type, altered nucleotide specificity compared to wild-type, overview); Escherichia coli [Wang 2015b]
- Q76P (site-directed mutagenesis in the uridine-binding region, the mutant has a catalytic activity to convert CTP and GlcNAc-1P into unnatural sugar nucleotide CDP-GlcNAc which is distinct from the wild-type, altered nucleotide specificity compared to wild-type, overview); Escherichia coli [Wang 2015b]
- R115A (slight changes in Km); Homo sapiens [Wang-Gillam 2000]
- R116A (traces of activity); Saccharomyces cerevisiae [Mio 1998]
- R13A (GlcNAc-1-P UTase activity is 10% of the activity of wild-type ST0452 protein); Sulfurisphaera tokodaii [Zhang 2007b]
- R13A (shows the same activity as wild-type protein); Sulfurisphaera tokodaii [Zhang 2007a]
- S416A (site-directed mutagenesis, the acetyltransferase active site mutant shows 100.9% of acetyltransferase activity and 96.4% of uridinyltransferase activity compared to the wild-type); Mycobacterium tuberculosis [Jagtap 2012]
- T115A (50% of activity); Saccharomyces cerevisiae [Mio 1998]
- T418A (site-directed mutagenesis, the acetyltransferase activity of mutant is severely compromised as compared with GlmUMtb wild-type, the mutant shows 2.4% acetyltransferase activity and 100.4% of uridinyltransferase activity compared to the wild-type); Mycobacterium tuberculosis [Jagtap 2012]
- T418E (site-directed mutagenesis, the acetyltransferase activity of the T418E mutant that mimics a phosphorylated Thr, is severely compromised as compared with GlmUMtb wild-type, the mutant shows 2.2% acetyltransferase activity and 109.2% of uridinyltransferase activity compared to the wild-type); Mycobacterium tuberculosis [Jagtap 2012]
- T418S (site-directed mutagenesis, the acetyltransferase activity of the mutant is compromised as compared with GlmUMtb wild-type, the mutant shows 19% acetyltransferase activity and 108.8% of uridinyltransferase activity compared to the wild-type); Mycobacterium tuberculosis [Jagtap 2012]
- T80A (GlcNAc-1-P UTase activity is 56% of the activity of wild-type ST0452 protein); Sulfurisphaera tokodaii [Zhang 2007b]
- T80A (enhanced UDP-N-acetylglucosamine diphosphorylase activity under optimal conditions); Sulfurisphaera tokodaii [Zhang 2007a]
- T80A (site-directed mutagenesis, the mutant exhibits increased GlcNAc-1-P UTase activity compared to wild-type); Sulfurisphaera tokodaii [Honda 2017b]
- T80A/K147A (activity is 11.1fold lower than that of the wild-type enzyme); Sulfurisphaera tokodaii [Honda 2017b]
- T80A/K147A (site-directed mutagenesis, the mutant shows reduced activity compared to wild-type enzyme); Sulfurisphaera tokodaii [Honda 2017b]
- T80A/K147A (specific GlcNAc-1-P UTase activity of the mutant enzyme is 11.09fold lower compared to specific activity of the wild-type enzyme); Sulfurisphaera tokodaii [Honda 2017a]
- T80A/Y97A (activity is 31.4fold lower than that of the wild-type enzyme); Sulfurisphaera tokodaii [Honda 2017b]
- T80A/Y97A (site-directed mutagenesis, the mutant shows highly reduced activity compared to wild-type enzyme); Sulfurisphaera tokodaii [Honda 2017b]
- T80A/Y97A (specific GlcNAc-1-P UTase activity of the mutant enzyme is 31.4fold lower compared to specific activity of the wild-type enzyme); Sulfurisphaera tokodaii [Honda 2017a]
- T80A/Y97F (activity is 25.1fold lower than that of the wild-type enzyme); Sulfurisphaera tokodaii [Honda 2017b]
- T80A/Y97F (site-directed mutagenesis, the mutant shows highly reduced activity compared to wild-type enzyme); Sulfurisphaera tokodaii [Honda 2017b]
- T80A/Y97F (specific GlcNAc-1-P UTase activity of the mutant enzyme is 25.1fold lower compared to specific activity of the wild-type enzyme); Sulfurisphaera tokodaii [Honda 2017a]
- T80L (no GlcNAc-1-P UTase activity); Sulfurisphaera tokodaii [Zhang 2007b]
- T80S/Y97N (the mutant enzyme shows 6.5times-higher activity, compared to that of the wild-type ST0452 protein, revealing that these two substituted residues function cooperatively to increase N-acetylglucosamine-1-phosphate uridyltransferase activity); Sulfurisphaera tokodaii [Honda 2018]
- T82G (site-directed mutagenesis in the GlcNAc-binding region, the mutant shows about 65% reduced activity compared to the wild-type enzyme); Escherichia coli [Wang 2015b]
- T82Q (site-directed mutagenesis in the GlcNAc-binding region, the mutant shows about 80% reduced activity compared to the wild-type enzyme); Escherichia coli [Wang 2015b]
- T82S (site-directed mutagenesis in the GlcNAc-binding region, the mutant shows about 80% reduced activity compared to the wild-type enzyme); Escherichia coli [Wang 2015b]
- W460A (site-directed mutagenesis, the mutant displays almost complete loss in acetyltransferase activity, the mutant shows 8.4% acetyltransferase activity and 99.8% of uridinyltransferase activity compared to the wild-type); Mycobacterium tuberculosis [Jagtap 2012]
- W460A/K64A (site-directed mutagenesis, the mutant shows 7.8% acetyltransferase activity and 104.7% of uridinyltransferase activity compared to the wild-type); Mycobacterium tuberculosis [Jagtap 2012]
- Y103A (activity is 25% higher than that of the wild-type enzyme); Escherichia coli [Honda 2017b]
- Y103A (mutant protein shows a 24% increase in activity compared to that of the wild-type enzyme); Escherichia coli [Honda 2017a]
- Y103F (site-directed mutagenesis of the residue located nearby the uridyltransferase active pocket,the mutant shows increased activity compared to the wild-type enzyme); Escherichia coli [Wang 2015b]
- Y103N (activity is 30% higher than that of the wild-type enzyme); Escherichia coli [Honda 2017b]
- Y103N (activity is 30% lower than that of the wild-type enzyme); Escherichia coli [Honda 2017b]
- Y103N (mutant protein shows a 32% increase in activity compared to that of the wild-type enzyme); Escherichia coli [Honda 2017a]
- Y103V (mutant protein shows a 30% decrease in activity compared to that of the wild-type enzyme); Escherichia coli [Honda 2017a]
- Y227A (only slight changes in activity with N-acetyl-D-glucosamine 1-phosphate and N-acetyl-D-galactosamine 1-phosphate); Homo sapiens [Wang-Gillam 2000]
- Y311A (site-directed mutagenesis); Sulfurisphaera tokodaii [Zhang 2015]
- Y97A (1.82fold increase in GlcNAc-1-P UTase activity compared to that of the wild-type enzyme); Sulfurisphaera tokodaii [Honda 2017a]
- Y97A (GlcNAc-1-P UTase activity is 66% of the activity of wild-type ST0452 protein); Sulfurisphaera tokodaii [Zhang 2007b]
- Y97A (activity is 1.83fold higher than that of the wild-type enzyme); Sulfurisphaera tokodaii [Honda 2017b]
- Y97A (enhanced UDP-N-acetylglucosamine diphosphorylase activity under optimal conditions); Sulfurisphaera tokodaii [Zhang 2007a]
- Y97A (site-directed mutagenesis, the mutant exhibits increased GlcNAc-1-P UTase activity compared to wild-type); Sulfurisphaera tokodaii [Honda 2017b]
- Y97A/K147A (activity is 11.9fold lower than that of the wild-type enzyme); Sulfurisphaera tokodaii [Honda 2017b]
- Y97A/K147A (site-directed mutagenesis, the mutant shows reduced activity compared to wild-type enzyme); Sulfurisphaera tokodaii [Honda 2017b]
- Y97A/K147A (specific GlcNAc-1-P UTase activity of the mutant enzyme is 11.9fold lower compared to specific activity of the wild-type enzyme); Sulfurisphaera tokodaii [Honda 2017a]
- Y97C (activity is 1.4fold lower than that of the wild-type enzyme); Sulfurisphaera tokodaii [Honda 2017b]
- Y97C (site-directed mutagenesis, the mutant shows reduced activity compared to wild-type enzyme); Sulfurisphaera tokodaii [Honda 2017b]
- Y97D (activity is 1.3fold higher than that of the wild-type enzyme); Sulfurisphaera tokodaii [Honda 2017b]
- Y97D (site-directed mutagenesis, the mutant exhibits increased GlcNAc-1-P UTase activity compared to wild-type); Sulfurisphaera tokodaii [Honda 2017b]
- Y97E (activity is 2.1fold lower than that of the wild-type enzyme); Sulfurisphaera tokodaii [Honda 2017b]
- Y97E (site-directed mutagenesis, the mutant shows reduced activity compared to wild-type enzyme); Sulfurisphaera tokodaii [Honda 2017b]
- Y97F (GlcNAc-1-P UTase activity is similar to wild-type ST0452 protein); Sulfurisphaera tokodaii [Zhang 2007b]
- Y97F (activity is 1.2fold higher than that of the wild-type enzyme); Sulfurisphaera tokodaii [Honda 2017b]
- Y97F (enhanced UDP-N-acetylglucosamine diphosphorylase activity under optimal conditions); Sulfurisphaera tokodaii [Zhang 2007a]
- Y97F (site-directed mutagenesis, the mutant exhibits increased GlcNAc-1-P UTase activity compared to wild-type); Sulfurisphaera tokodaii [Honda 2017b]
- Y97F/K147A (activity is 5.4fold lower than that of the wild-type enzyme); Sulfurisphaera tokodaii [Honda 2017b]
- Y97F/K147A (site-directed mutagenesis, the mutant shows reduced activity compared to wild-type enzyme); Sulfurisphaera tokodaii [Honda 2017b]
- Y97F/K147A (specific GlcNAc-1-P UTaseactivity of the mutant enzyme is 5.7fold lower compared to specific activity of the wild-type enzyme); Sulfurisphaera tokodaii [Honda 2017a]
- Y97G (activity is 1.2fold higher than that of the wild-type enzyme); Sulfurisphaera tokodaii [Honda 2017b]
- Y97G (site-directed mutagenesis, the mutant exhibits slightly increased GlcNAc-1-P UTase activity compared to wild-type); Sulfurisphaera tokodaii [Honda 2017b]
- Y97H (activity is 2.9fold higher than that of the wild-type enzyme); Sulfurisphaera tokodaii [Honda 2017b]
- Y97H (site-directed mutagenesis, the mutant exhibits highly increased GlcNAc-1-P UTase activity compared to wild-type); Sulfurisphaera tokodaii [Honda 2017b]
- Y97I (activity is 1.2fold higher than that of the wild-type enzyme); Sulfurisphaera tokodaii [Honda 2017b]
- Y97I (site-directed mutagenesis, the mutant exhibits slightly increased GlcNAc-1-P UTase activity compared to wild-type); Sulfurisphaera tokodaii [Honda 2017b]
- Y97K (activity is 1.35fold higher than that of the wild-type enzyme); Sulfurisphaera tokodaii [Honda 2017b]
- Y97K (site-directed mutagenesis, the mutant exhibits increased GlcNAc-1-P UTase activity compared to wild-type); Sulfurisphaera tokodaii [Honda 2017b]
- Y97L (activity is 1.5fold higher than that of the wild-type enzyme); Sulfurisphaera tokodaii [Honda 2017b]
- Y97L (site-directed mutagenesis, the mutant exhibits increased GlcNAc-1-P UTase activity compared to wild-type); Sulfurisphaera tokodaii [Honda 2017b]
- Y97M (activity is 1.3fold higher than that of the wild-type enzyme); Sulfurisphaera tokodaii [Honda 2017b]
- Y97M (site-directed mutagenesis, the mutant exhibits slightly increased GlcNAc-1-P UTase activity compared to wild-type); Sulfurisphaera tokodaii [Honda 2017b]
- Y97N (4.45fold increase in GlcNAc-1-P UTase activity compared to that of the wild-type enzyme); Sulfurisphaera tokodaii [Honda 2017a]
- Y97N (activity is 4.5fold higher than that of the wild-type enzyme); Sulfurisphaera tokodaii [Honda 2017b]
- Y97N (site-directed mutagenesis, the mutant exhibits highly increased GlcNAc-1-P UTase activity compared to wild-type); Sulfurisphaera tokodaii [Honda 2017b]
- Y97N (the mutant enzyme exhibits over 4 times higher N-acetylglucosamine-1-phosphate uridyltransferase activity, compared with that of the wild-type ST0452 protein. The three-dimensional structure of the Y97N protein is not changed by this substitution but the interactions with the substrate are slightly modified, which might cause the activity to increase. The crystal structure of the Y97N protein shows that positions 146 (Glu) and 80 (Thr) form interactions with GlcNAc, and an engineering strategy is applied to these residues to increase activity); Sulfurisphaera tokodaii [Honda 2018]
- Y97P (activity is 1.5fold higher than that of the wild-type enzyme); Sulfurisphaera tokodaii [Honda 2017b]
- Y97P (site-directed mutagenesis, the mutant shows reduced activity compared to wild-type enzyme); Sulfurisphaera tokodaii [Honda 2017b]
- Y97Q (activity is 2.3fold higher than that of the wild-type enzyme); Sulfurisphaera tokodaii [Honda 2017b]
- Y97Q (site-directed mutagenesis, the mutant exhibits increased GlcNAc-1-P UTase activity compared to wild-type); Sulfurisphaera tokodaii [Honda 2017b]
- Y97R (inactive mutant enzyme); Sulfurisphaera tokodaii [Honda 2017b]
- Y97R (site-directed mutagenesis, inactive mutant); Sulfurisphaera tokodaii [Honda 2017b]
- Y97S (activity is 1.97fold higher than that of the wild-type enzyme); Sulfurisphaera tokodaii [Honda 2017b]
- Y97S (site-directed mutagenesis, the mutant exhibits increased GlcNAc-1-P UTase activity compared to wild-type); Sulfurisphaera tokodaii [Honda 2017b]
- Y97T (activity is 2.1fold higher than that of the wild-type enzyme); Sulfurisphaera tokodaii [Honda 2017b]
- Y97T (site-directed mutagenesis, the mutant exhibits increased GlcNAc-1-P UTase activity compared to wild-type); Sulfurisphaera tokodaii [Honda 2017b]
- Y97V (3.56fold increase in GlcNAc-1-P UTase activity compared to that of the wild-type enzyme); Sulfurisphaera tokodaii [Honda 2017a]
- Y97V (activity is 3.6fold higher than that of the wild-type enzyme); Sulfurisphaera tokodaii [Honda 2017b]
- Y97V (site-directed mutagenesis, the mutant exhibits highly increased GlcNAc-1-P UTase activity compared to wild-type); Sulfurisphaera tokodaii [Honda 2017b]
- Y97W (inactive mutant enzyme); Sulfurisphaera tokodaii [Honda 2017b]

Subunits:
- C324 does not form a disulphide bond with any other cysteine. This is consistent with the replacement of C307 by a serine in Y. pestis and the great distance between the three other cysteines (C296, C301 and C385) and C324; Yersinia pseudotuberculosis [Patin 2015]
- the enzyme contains the the N-terminal nucleotidylyltransferase domain (residues 1210) and the C-terminal acetyltransferase domain (residues 211401), respectively. Comparisons of the crystal structures of the ST0452 protein, PDB ID GGO, and Escherichia coli protein EcGlmU2, PDB ID 2OI5, comparison with ST0452 mutant enzymes, overview. Despite the structural similarities between the N- and C-termini of the ST0452 protein and those of Escherichia coli EcGlmU, the thermostabilities of the two proteins differ greatly, as EcGlmU is a mesophilic enzyme. The structures of these proteins do not correlate directly with their thermostability; Sulfurisphaera tokodaii [Zhang 2015]
- x * 49624, calculated from the deduced amino acid sequence of the His-tagged protein; Giardia intestinalis [Mok 2005a]
- x * 52922, calculated; Moniliophthora perniciosa [Santos Jr. 2011]
- x * 52965, recombinant His6-tagged enzyme, SDS-PAGE and mass spectrometry; Yersinia pseudotuberculosis [Patin 2015]
- x * 54071, wild-type SPL29, sequence calculation, x * 54117, mutant spl29, sequence calculation; Oryza sativa Japonica Group [Wang 2015a]
- x * 54500, calculated from amino acid sequence; Bombyx mori [Palaka 2019]
- x * 55100, approximately, sequence calculation; Locusta migratoria [Liu 2013]
- x * 55800, approximately, sequence calculation; Locusta migratoria [Liu 2013]
- x * 58360, calculated from SDS-PAGE; Bombyx mori [Palaka 2019]
- x * 58360, recombinant His-tagged enzyme, SDS-PAGE; Bombyx mori [Palaka 2019]
- x * 60000, SDS-PAGE; Arabidopsis thaliana [Yang 2010]
- dimer (1 * 64000 + 1 * 57000); Sus scrofa [Wang-Gillam 1998]
- dimer (2 * 33000, SDS-PAGE, gel filtration); Giardia intestinalis [Bulik 1998]
- dimer (2 * 64000, SDS-PAGE, gel filtration); Sus scrofa [Szumilo 1996]
- hexamer (trimer/hexamer equilibrium, sedimentation equilibrium analytical ultracentrifugation. Two trimers assemble through their N-terminal domains. The interaction is mediated by a loop that undergoes a large conformational change in the uridyl transferase reaction); Escherichia coli [Trempe 2011]
- monomer (1 * 50000, SDS-PAGE, 1 * 49624, calculated from the deduced amino acid sequence, native mass by gel filtration); Giardia intestinalis [Mok 2005b]
- monomer (1 * 58300, SDS-PAGE); Arabidopsis thaliana [Yang 2010]
- trimer; Escherichia coli, Streptococcus pneumoniae [Sulzenbacher 2001, Olsen 2001, Kostrewa 2001]
- trimer (3 * 50100, SDS-PAGE, gel filtration, all truncated forms form trimers except Tr250 (monomer)); Escherichia coli [Pompeo 2001]
- trimer (crystal structure analysis); Streptococcus pneumoniae [Sulzenbacher 2001]
- trimer (the C-terminal domain of the ST0452 protein, with its LbetaH structure, appears to be essential for the formation of its trimeric form and, in turn, the high stability of the entire ST0452 protein); Sulfurisphaera tokodaii [Zhang 2015]
- trimer (trimer/hexamer equilibrium, sedimentation equilibrium analytical ultracentrifugation. Two trimers assemble through their N-terminal domains. The interaction is mediated by a loop that undergoes a large conformational change in the uridyl transferase reaction); Escherichia coli [Trempe 2011]
- trimer (two-domain architecture of GlmU, one monomer per asymmetric unit, and a trimeric quaternary structure known for GlmU proteins); Mycobacterium tuberculosis [Jagtap 2012]
- trimer (x-ray crystallography); Mycobacterium tuberculosis [Yin 2008]
- trimer GlmU forms a biological trimer, and two independent domains in each monomer catalyze two independent reactions in the protein; Mycobacterium tuberculosis [Jagtap 2013]

Molecular weight:
- 125000 Da (gel filtration); Sus scrofa [Szumilo 1996]
- 24700 Da (SDS-PAGE, enzyme variant del233); Escherichia coli [Pompeo 2001]
- 25600 Da (SDS-PAGE, enzyme variant del227); Escherichia coli [Pompeo 2001]
- 28600 Da (SDS-PAGE, enzyme variant Tr250); Escherichia coli [Pompeo 2001]
- 33000 Da (SDS-PAGE); Giardia intestinalis [Bulik 1998]
- 36200 Da (SDS-PAGE, enzyme variant del130); Escherichia coli [Pompeo 2001]
- 37000 Da (gel filtration); Saccharomyces cerevisiae, Neurospora crassa [Yamamoto 1976, Yamamoto 1979]
- 37100 Da (SDS-PAGE, Tr331); Escherichia coli [Pompeo 2001]
- 40000 Da (SDS-PAGE); Saccharomyces cerevisiae [Yamamoto 1976]
- 41800 Da (SDS-PAGE, enzyme variant del78); Escherichia coli [Pompeo 2001]
- 47000 Da (gel filtration); Giardia intestinalis [Mok 2005b]
- 48290 Da (calculated from the deduced amino acid sequence); Giardia intestinalis [Mok 2005a]
- 48800 Da (predicted from DNA sequence); Neisseria gonorrhoeae [Ullrich 1995]
- 49000 Da (SDS-PAGE, corresponds very well with molecular weight expected from DNA sequence); Escherichia coli [Mengin-Lecreulx 1994]
- 49624 Da (1 * 50000, SDS-PAGE, 1 * 49624, calculated from the deduced amino acid sequence, native mass by gel filtration); Giardia intestinalis [Mok 2005b]
- 49624 Da (x * 49624, calculated from the deduced amino acid sequence of the His-tagged protein); Giardia intestinalis [Mok 2005a]
- 50000 Da (1 * 50000, SDS-PAGE, 1 * 49624, calculated from the deduced amino acid sequence, native mass by gel filtration); Giardia intestinalis [Mok 2005b]
- 50000 Da (SDS-PAGE, enzyme expressed in Escherichia coli); Neisseria gonorrhoeae [Ullrich 1995]
- 50100 Da (SDS-PAGE, calculated from DNA sequence); Escherichia coli [Pompeo 2001]
- 52922 Da (x * 52922, calculated); Moniliophthora perniciosa [Santos Jr. 2011]
- 52965 Da (MALDI-TOF MS, SDS-PAGE); Yersinia pseudotuberculosis [Patin 2015]
- 53000 Da (SDS-PAGE, His-Tag contributed with 3900 Da); Escherichia coli [De Luca 1996]
- 54071 Da; Oryza sativa Japonica Group [Wang 2015a]
- 54700 Da; Candida albicans [Maruyama 2007]
- 55100 Da; Locusta migratoria [Liu 2013]
- 55800 Da; Locusta migratoria [Liu 2013]
- 57000 Da (SDS-PAGE, AGX1 expressed in Escherichia coli); Homo sapiens [Wang-Gillam 1998]
- 57000 Da (SDS-PAGE, two bands); Sus scrofa [Wang-Gillam 1998]
- 58300 Da (1 * 58300, SDS-PAGE); Arabidopsis thaliana [Yang 2010]
- 60000 Da (gel filtration); Arabidopsis thaliana [Yang 2010]
- 60000 Da (x * 60000, SDS-PAGE); Arabidopsis thaliana [Yang 2010]
- 64000 Da (SDS-PAGE, AGX2 expressed in Escherichia coli); Homo sapiens [Wang-Gillam 1998]
- 64000 Da (SDS-PAGE, degradation products at 57000 and 49000 Da); Sus scrofa [Szumilo 1996]
- 64000 Da (SDS-PAGE, two bands); Sus scrofa [Wang-Gillam 1998]
- 66000 Da (gel filtration); Giardia intestinalis [Bulik 1998]

References:
[Mengin-Lecreulx 1994] Mengin-Lecreulx, D.; van Heijenoort, J. Copurification of glucosamine-1-phosphate acetyltransferase and N-acetylglucosamine-1-phosphate uridyltransferase activities of Escherichia coli: characterization of the glmU gene product as a bifunctional enzyme catalyzing two subsequent steps in the pathway for UDP-N-acetylglucosamine synthesis (1994), J. Bacteriol., 176, 5788-5795.
[Pompeo 2001] Pompeo, F.; Bourne, Y.; Van Heijenoort, J.; Fassy, F.; Mengin-Lecreulx, D. Dissection of the bifunctional Escherichia coli N-acetylglucosamine-1-phosphate uridyltransferase enzyme into autonomously functional domains and evidence that trimerization is absolutely required for glucosamine-1-phosphate acetyltransferase activity and cell growth (2001), J. Biol. Chem., 276, 3833-3839.
[Yamamoto 1976] Yamamoto, K.; Kawai, H.; Moriguchi, M.; Tochikura, T. Purification and charcterization of yeast UDP-N-acetylglucosamine pyrophosphorylase (1976), Agric. Biol. Chem., 40, 2275-2281.
[Yamamoto 1979] Yamamoto, K.; Moriguchi, M.; Kawai, H.; Tochikura, T. Purification and some properties of uridine diphosphate N-acetylglucosamine pyrophosphorylase from Neurospora crassa (1979), Can. J. Microbiol., 25, 1381-1386.
[Ullrich 1995] Ullrich, J.; van Putten, J.P. Identification of the gonococcal glmU gene encoding the enzyme N-acetylglucosamine 1-phosphate uridyltransferase involved in the synthesis of UDP-GlcNAc (1995), J. Bacteriol., 177, 6902-6909.
[Szumilo 1996] Szumilo, T.; Zeng, Y.; Pastuszak, I.; Drake, R.; Szumilo, H.; Elbein, A.D. Purification to homogeneity and properties of UDP-GlcNAc (GalNAc) pyrophosphorylase (1996), J. Biol. Chem., 271, 13147-13154.
[De Luca 1996] De Luca, C.; Lansing, M.; Crescenzi, F.; Martini, I.; Shen, G.J.; O'Regan, M.; Wong, C.H. Overexpression, one-step purification and characterization of UDP-glucose dehydrogenase and UDP-N-acetylglucosamine pyrophosphorylase (1996), Bioorg. Med. Chem., 4, 131-141.
[Bulik 1998] Bulik, D.A.; Lindmark, D.G.; Jarroll, E.L. Purification and characterization of UDP-N-acetylglucosamine pyrophosphorylase from encysting Giardia (1998), Mol. Biochem. Parasitol., 95, 135-139.
[Mio 1998] Mio, T.; Yabe, T.; Arisawa, M.; Yamada-Okabe, H. The eukaryotic UDP-N-acetylglucosamine pyrophosphorylases. Gene cloning, protein expression, and catalytic mechanism (1998), J. Biol. Chem., 273, 14392-14397.
[Wang-Gillam 1998] Wang-Gillam, A.; Pastuszak, I.; Elbein, A.D. A 17-amino acid insert changes UDP-N-acetylhexosamine pyrophosphorylase specificity from UDP-GalNAc to UDP-GlcNAc (1998), J. Biol. Chem., 273, 27055-27057.
[Wang-Gillam 2000] Wang-Gillam, A.; Pastuszak, I.; Stewart, M.; Drake, R.R.; Elbein, A.D. Identification and modification of the uridine-binding site of the UDP-GalNAc (GlcNAc) pyrophosphorylase (2000), J. Biol. Chem., 275, 1433-1438.
[Sulzenbacher 2001] Sulzenbacher, G.; Gal, L.; Peneff, C.; Fassy, F.; Bourne, Y. Crystal structure of Streptococcus pneumoniae N-acetylglucosamine-1-phosphate uridyltransferase bound to acetyl-coenzyme A reveals a novel active site architecture (2001), J. Biol. Chem., 276, 11844-11851.
[Olsen 2001] Olsen, L.R.; Roderick, S.L. Structure of the Escherichia coli GlmU pyrophosphorylase and acetyltransferase active sites (2001), Biochemistry, 40, 1913-1921.
[Kostrewa 2001] Kostrewa, D.; D'Arcy, A.; Takacs, B.; Kamber, M. Crystal structures of Streptococcus pneumoniae N-acetylglucosamine-1-phosphate uridyltransferase, GlmU, in apo form at 2.33 A resolution and in complex with UDP-N-acetylglucosamine and Mg(2+) at 1.96 A resolution (2001), J. Mol. Biol., 305, 279-289.
[Mok 2005a] Mok, M.T.; Tay, E.; Sekyere, E.; Glenn, W.K.; Bagnara, A.S.; Edwards, M.R. Giardia intestinalis: molecular characterization of UDP-N-acetylglucosamine pyrophosphorylase (2005), Gene, 357, 73-82.
[Mok 2005b] Mok, M.T.; Edwards, M.R. Kinetic and physical characterization of the inducible UDP-N-acetylglucosamine pyrophosphorylase from Giardia intestinalis (2005), J. Biol. Chem., 280, 39363-39372.
[Maruyama 2007] Maruyama, D.; Nishitani, Y.; Nonaka, T.; Kita, A.; Fukami, T.A.; Mio, T.; Yamada-Okabe, H.; Yamada-Okabe, T.; Miki, K. Crystal structure of uridine-diphospho-N-acetylglucosamine pyrophosphorylase from Candida albicans and catalytic reaction mechanism (2007), J. Biol. Chem., 282, 17221-17230.
[Yin 2008] Yin, J.; Garen, C.R.; Cherney, M.M.; Cherney, L.T.; James, M.N. Expression, purification and preliminary crystallographic analysis of N-acetylglucosamine-1-phosphate uridylyltransferase from Mycobacterium tuberculosis (2008), Acta Crystallogr. Sect. F, F64, 805-808.
[Jagtap 2012] Jagtap, P.K.; Soni, V.; Vithani, N.; Jhingan, G.D.; Bais, V.S.; Nandicoori, V.K.; Prakash, B. Substrate bound crystal structures reveal features unique to Mycobacterium tuberculosis N-acetyl-glucosamine-1-phosphate uridyltransferase and a catalytic mechanism for acetyltransfer (2012), J. Biol. Chem., 287, 39524-39537.
[Yang 2010] Yang, T.; Echols, M.; Martin, A.; Bar-Peled, M. Identification and characterization of a strict and a promiscuous N-acetylglucosamine-1-P uridylyltransferase in Arabidopsis (2010), Biochem. J., 430, 275-284.
[Santos Jr. 2011] Santos Jr., M.; Goncalves, P.; Taranto, A.; Koblitz, M.; Goes-Neto, A.; Pirovani, C.; Cascardo, J.; Da Cruz, S.; Zingali, R.; Pereira, G.; Dias, C.; De Assis, S. Purification, characterization and structural determination of UDP-N-acetylglucosamine pyrophosphorylase produced by Moniliophthora perniciosa (2011), J. Braz. Chem. Soc., 22, 1015-1023.
[Trempe 2011] Trempe, J.F.; Shenker, S.; Kozlov, G.; Gehring, K. Self-association studies of the bifunctional N-acetylglucosamine-1-phosphate uridyltransferase from Escherichia coli (2011), Protein Sci., 20, 745-752.
[Zhang 2007a] Zhang, Z.; Akutsu, J.; Tsujimura, M.; Kawarabayasi, Y. Increasing in archaeal GlcNAc-1-P uridyltransferase activity by targeted mutagenesis while retaining its extreme thermostability (2007), J. Biochem., 141, 553-562.
[Zhang 2015] Zhang, Z.; Shimizu, Y.; Kawarabayasi, Y.; Extremophiles 19, 417-427 (2015) Characterization of the amino acid residues mediating the unique amino-sugar-1-phosphate acetyltransferase activity of the archaeal ST0452 protein
[Patin 2015] Patin, D.; Bayliss, M.; Mengin-Lecreulx, D.; Oyston, P.; Blanot, D. Purification and biochemical characterisation of GlmU from Yersinia pestis (2015), Arch. Microbiol., 197, 371-378.
[Wang 2015a] Wang, Z.; Wang, Y.; Hong, X.; Hu, D.; Liu, C.; Yang, J.; Li, Y.; Huang, Y.; Feng, Y.; Gong, H.; Li, Y.; Fang, G.; Tang, H.; Li, Y. Functional inactivation of UDP-N-acetylglucosamine pyrophosphorylase 1 (UAP1) induces early leaf senescence and defence responses in rice (2015), J. Exp. Bot., 66, 973-987.
[Liu 2013] Liu, X.; Li, F.; Li, D.; Ma, E.; Zhang, W.; Zhu, K.Y.; Zhang, J. Molecular and functional analysis of UDP-N-acetylglucosamine pyrophosphorylases from the migratory locust, Locusta migratoria (2013), PLoS ONE, 8, e71970.
[Wang 2015b] Wang, S.; Fu, X.; Liu, Y.; Liu, X.W.; Wang, L.; Fang, J.; Wang, P.G. Probing the roles of conserved residues in uridyltransferase domain ofEscherichia coli K12 GlmU by site-directed mutagenesis (2015), Carbohydr. Res., 413, 70-74.
[Jagtap 2013] Jagtap, P.K.; Verma, S.K.; Vithani, N.; Bais, V.S.; Prakash, B. Crystal structures identify an atypical two-metal-ion mechanism for uridyltransfer in GlmU: its significance to sugar nucleotidyl transferases (2013), J. Mol. Biol., 425, 1745-1759.
[Honda 2017a] Honda, Y.; Zang, Q.; Shimizu, Y.; Dadashipour, M.; Zhang, Z.; Kawarabayasi, Y. Increasing the thermostable sugar-1-phosphate nucleotidylyltransferase activities of the archaeal ST0452 protein through site saturation mutagenesis of the 97th amino acid position (2017), Appl. Environ. Microbiol., 83, e02291 .
[Honda 2018] Honda, Y.; Nakano, S.; Ito, S.; Dadashipour, M.; Zhang, Z.; Kawarabayasi, Y. Improvement of ST0452 N-acetylglucosamine-1-phosphate uridyltransferase activity by the cooperative effect of two single mutations identified through structure-based protein engineering (2018), Appl. Environ. Microbiol., 84, e002213-18 .
[Zhang 2007b] Zhang, Z.; Akutsu, J.; Tsujimura, M.; Kawarabayasi, Y. Increasing in archaeal GlcNAc-1-P uridyltransferase activity by targeted mutagenesis while retaining its extreme thermostability (2007), J. Biochem., 141, 553-562 .
[Honda 2017b] Honda, Y.; Zang, Q.; Shimizu, Y.; Dadashipour, M.; Zhang, Z.; Kawarabayasi, Y. Increasing the thermostable sugar-1-phosphate nucleotidylyltransferase activities of the archaeal ST0452 protein through site saturation mutagenesis of the 97th amino acid position (2017), Appl. Environ. Microbiol., 83, e02291-16 .
[Bais 2020] Bais, V.S.; Aggarwal, P.; Bharadwaj, P.; Prakash, B. Classification, characterization and structural analysis of sugar nucleotidylyltransferase family of enzymes (2020), Biochem. Biophys. Res. Commun., 525, 780-785 .
[Palaka 2019] Palaka, B.K.; Velmurugan Ilavarasi, A.; Sapam, T.D.; Kotapati, K.V.; Nallala, V.S.; Khan, M.B.; Ampasala, D.R. Molecular cloning, gene expression analysis, and in silico characterization of UDP-N-acetylglucosamine pyrophosphorylase from Bombyx mori (2019), Biotechnol. Appl. Biochem., 66, 880-899 .